Organism: Gallus gallus
Source: PhosphoSitePlus regulatory sites

Modified sites with a known effect (4):
- Y199 phosphorylation: CGVQTTVyIIMKCRL | domain DBB | function: molecular association, regulation | protein binding: PIK3R1 (induced) | PMID 11163197
- Y423 phosphorylation: GEEDESVyESMAHLS | function: molecular association, regulation | protein binding: PIK3R1 (induced) | PMID 11163197
- Y448 phosphorylation: PGSDEELyESMAGFV | function: molecular association, regulation | protein binding: PIK3R1 (induced) | PMID 11163197
- Y463 phosphorylation: PGAPEDLyVEMLQSK | function: molecular association, regulation | protein binding: PIK3R1 (induced) | PMID 11163197

Protein: PIK3AP1 (phosphoinositide-3-kinase adaptor protein 1)
Protein type: Adaptor/scaffold
UniProt: Q9DDT2
